Organism: Yersinia pestis bv. Antiqua (strain Angola)

Sub-pathway: lipid IV(A) from (3R)-3-hydroxytetradecanoyl-[acyl-carrier-protein] and UDP-N-acetyl-alpha-D-glucosamine
Step 1 of 6: Acyl-[acyl-carrier-protein]--UDP-N-acetylglucosamine O-acyltransferase, gene lpxA (YpAngola_A3423), UniProt A9R384, EC 2.3.1.129
  a (3R)-hydroxyacyl-[ACP] + UDP-N-acetyl-alpha-D-glucosamine = a UDP-3-O-[(3R)-3-hydroxyacyl]-N-acetyl-alpha-D-glucosamine + holo-[ACP] [RHEA:67812]
  Location: Cytoplasm
  Evidence for the pathway: by sequence model
Step 4 of 6: UDP-2,3-diacylglucosamine hydrolase, gene lpxH (YpAngola_A1276), UniProt A9R251, EC 3.6.1.54
  UDP-2-N,3-O-bis[(3R)-3-hydroxytetradecanoyl]-alpha-D-glucosamine + H2O = 2-N,3-O-bis[(3R)-3-hydroxytetradecanoyl]-alpha-D-glucosaminyl 1-phosphate + UMP + 2 H(+) [RHEA:25213]
  Cofactors: Mn(2+)
  Location: Cell inner membrane; Peripheral membrane protein; Cytoplasmic side
  Function: Hydrolyzes the pyrophosphate bond of UDP-2,3-diacylglucosamine to yield 2,3-diacylglucosamine 1-phosphate (lipid X) and UMP by catalyzing the attack of water at the alpha-P atom. Involved in the biosynthesis of lipid A, a phosphorylated glycolipid that anchors the lipopolysaccharide to the outer membrane of the cell.
  Evidence for the pathway: by sequence model
Step 6 of 6: Tetraacyldisaccharide 4'-kinase, gene lpxK (YpAngola_A1960), UniProt A9R7I8, EC 2.7.1.130
  a lipid A disaccharide + ATP = a lipid IVA + ADP + H(+) [RHEA:67840]
  Function: Transfers the gamma-phosphate of ATP to the 4'-position of a tetraacyldisaccharide 1-phosphate intermediate (termed DS-1-P) to form tetraacyldisaccharide 1,4'-bis-phosphate (lipid IVA).
  Evidence for the pathway: by sequence model

Pathway: lipid IV(A) biosynthesis (glycolipid biosynthesis) in Yersinia pestis bv. Antiqua (strain Angola).
